Organism: Homo sapiens

## Subunits
Beta-nerve growth factor (NGF, UniProt P01138). Nerve growth factor is important for the development and maintenance of the sympathetic and sensory nervous systems. Extracellular ligand for the NTRK1 and NGFR receptors, activates cellular signaling cascades through those receptor tyrosine kinase to regulate neuronal proliferation, differentiation and survival. Inhibits metalloproteinase dependent proteolysis of platelet glycoprotein VI (PubMed:20164177).
Tumor necrosis factor receptor superfamily member 16 (NGFR, UniProt P08138). Plays a role in the regulation of the translocation of GLUT4 to the cell surface in adipocytes and skeletal muscle cells in response to insulin, probably by regulating RAB31 activity, and thereby contributes to the regulation of insulin-dependent glucose uptake (By similarity). Low affinity receptor which can bind to NGF, BDNF, NT-3, and NT-4. Can mediate cell survival as well as cell death of neural cells. Necessary for the circadian oscillation of the clock genes ARNTL/BMAL1, PER1, PER2 and NR1D1 in the suprachiasmatic nucleus (SCN) of the brain and in liver and of the genes involved in glucose and lipid metabolism in the liver.
Sortilin (SORT1, UniProt Q99523). Functions as a sorting receptor in the Golgi compartment and as a clearance receptor on the cell surface. Required for protein transport from the Golgi apparatus to the lysosomes by a pathway that is independent of the mannose-6-phosphate receptor (M6PR). Also required for protein transport from the Golgi apparatus to the endosomes. Promotes neuronal apoptosis by mediating endocytosis of the proapoptotic precursor forms of BDNF (proBDNF) and NGFB (proNGFB). Also acts as a receptor for neurotensin. May promote mineralization of the extracellular matrix during osteogenic differentiation by scavenging extracellular LPL. Probably required in adipocytes for the formation of specialized storage vesicles containing the glucose transporter SLC2A4/GLUT4 (GLUT4 storage vesicles, or GSVs). These vesicles provide a stable pool of SLC2A4 and confer increased responsiveness to insulin. May also mediate transport from the endoplasmic reticulum to the Golgi.

Enzyme or complex: SORT1-NGFR-NGFB complex